MNXR180539: Ribonucleoside-diphosphate Reductase

Reaction: GDP (MNXM1103285) + ReThio (MNXM681113) = Deoxy-GDP (MNXM507648) + ThioS (MNXM683601) + H2O (WATER)
Not balanced or not checked.
Compounds:
- GDP (MNXM1103285; chebi:58189), C10H12N5O11P2, charge -3, SMILES NC1=NC2=C(N=CN2[C@@H]2O[C@H](COP(=O)([O-])OP(=O)([O-])[O-])[C@@H](O)[C@H]2O)C(=O)N1
- ReThio (MNXM681113; seedM:cpd30015)
- Deoxy-GDP (MNXM507648; seedM:cpd29982)
- ThioS (MNXM683601; seedM:cpd30016)
- H2O (WATER; mnx:WATER), H2O, charge 0, SMILES [H]O[H]
EC numbers: 1.17.4.1 (ribonucleoside-diphosphate reductase)

The same reaction in each source database:
- ModelSEED rxn34065 (Ribonucleoside-diphosphate Reductase; JM_Cre_530): GDP + ReThio = H2O + Deoxy-GDP + ThioS
